MMP14: innate immunity interactions
Curated in InnateDB. Organism: Homo sapiens.

- Cleavage reaction involving MMP14 and DEFA1 (cleavage reaction; MMP14 as enzyme, DEFA1 as enzyme target). protease assay, PMID 19181662